Olfr648 (MGI:MGI:3030482)
GO-CAM causal activity model. Organism: Mus musculus.

Annotated activities:
- Or52h1 acts causally upstream of or within sensory perception of smell [PMID 14611657]
- Or52h1 acts causally upstream of or within G protein-coupled receptor signaling pathway [PMID 14611657]
- Or52h1 has olfactory receptor activity [PMID 14611657]
Other statements:
- Or52h1 (located in membrane) [PMID 14611657]